Reaction: S-adenosyl-L-homocysteine + 2-O-MeCyt32-or-2-O-MeGuan-34-tRNAs = S-adenosyl-L-methionine + cytidine-32-or-guanosine-34-tRNAs
Not balanced or not checked.
Compounds:
- S-adenosyl-L-homocysteine (MNXM1102167; chebi:57856), C14H20N6O5S, charge 0, SMILES NC1=NC=NC2=C1N=CN2[C@@H]1O[C@H](CSCC[C@H]([NH3+])C(=O)[O-])[C@@H](O)[C@H]1O
- 2-O-MeCyt32-or-2-O-MeGuan-34-tRNAs (MNXM480749; seedM:cpd21888)
- S-adenosyl-L-methionine (MNXM1363767; chebi:59789), C15H23N6O5S, charge 1, SMILES C[S+](CC[C@H]([NH3+])C(=O)[O-])C[C@H]1O[C@@H](N2C=NC3=C2N=CN=C3N)[C@H](O)[C@@H]1O
- cytidine-32-or-guanosine-34-tRNAs (MNXM507433; seedM:cpd28482)

The same reaction in each source database:
- ModelSEED: S-Adenosyl-L-methionine + cytidine-32-or-guanosine-34-tRNAs = S-Adenosyl-homocysteine + 2-O-MeCyt32-or-2-O-MeGuan-34-tRNAs

Names: S-adenosyl-L-methionine:tRNA (cytidine32/guanosine34-2'-O)-methyltransferase; RXN-11868.c; Trm7p; tRNA (cytidine32/guanosine34-2'-O)-methyltransferase; tRNA (cytidine(32)/guanosine(34)-2'-O)-methyltransferase
EC numbers: 2.1.1.205 (tRNA (cytidine(32)/guanosine(34)-2'-O)-methyltransferase)
Source identifiers: ModelSEED rxn22203
MetaNetX MNXR176190
